Lgals12 (MGI:MGI:1929094)
GO-CAM causal activity model. Organism: Mus musculus.

Annotated activities:
- Lgals12 has lactose binding [sequence orthology: PMID 11435439]
- Lgals12 acts causally upstream of or within intrinsic apoptotic signaling pathway [sequence orthology: PMID 11435439]
Other statements:
- Lgals12 (located in mitochondrion) [direct assay: PMID 11435439]
- Lgals12 (located in nucleus) [direct assay: PMID 11435439]